Cyclic nucleotide metabolism in Saccharomyces cerevisiae S288C
Subsystem of yeast-GEM, a genome-scale metabolic model of Saccharomyces cerevisiae S288C, version 9.1.1. It holds 3 reactions and 1 gene.

reaction | equation | compartment | EC | gene rule | PMID
r_0155: ADP-ribose 2,3-cyclic phosphodiesterase | 2',3'-cyclic AMP + H2O => adenosine 2'-phosphate + H+ | cytoplasm | 3.1.4.37 | CPD1 | 10734185
r_4372: cyclic phosphodiesterase | H2O + 2',3'-cyclic UMP => H+ + uridine 2'-phosphate | cytoplasm | 3.1.4.37 | CPD1 | -
r_4388: cyclic phosphodiesterase | H2O + 2',3'-cyclic CMP => H+ + cytidine 2'-phosphate | cytoplasm | 3.1.4.37 | CPD1 | -